MNXR177942: Corticosterone 18-Monooxygenase

Reaction: 18-hydroxycorticosterone + NADP(+) + H2O = H(+) + corticosterone + O2 + NADPH
Mass and charge balanced.
Compounds:
- 18-hydroxycorticosterone (MNXM1519; chebi:16485), C21H30O5, charge 0, SMILES C[C@]12CCC(=O)C=C1CC[C@@H]1[C@@H]2[C@@H](O)C[C@]2(CO)[C@@H](C(=O)CO)CC[C@@H]12
- NADP(+) (MNXM5; chebi:58349), C21H25N7O17P3, charge -3, SMILES NC(=O)C1=CC=C[N+]([C@@H]2O[C@H](COP(=O)([O-])OP(=O)([O-])OC[C@H]3O[C@@H](N4C=NC5=C4N=CN=C5N)[C@H](OP(=O)([O-])[O-])[C@@H]3O)[C@@H](O)[C@H]2O)=C1
- H2O (WATER; mnx:WATER), H2O, charge 0, SMILES [H]O[H]
- H(+) (MNXM1; mnx:PROTON), H, charge 1, SMILES [H+]
- corticosterone (MNXM730568; chebi:16827), C21H30O4, charge 0, SMILES C[C@]12C[C@H](O)[C@H]3[C@@H](CCC4=CC(=O)CC[C@@]43C)[C@@H]1CC[C@@H]2C(=O)CO
- O2 (MNXM735438; chebi:15379), O2, charge 0, SMILES O=O
- NADPH (MNXM738702; chebi:57783), C21H26N7O17P3, charge -4, SMILES NC(=O)C1=CN([C@@H]2O[C@H](COP(=O)([O-])OP(=O)([O-])OC[C@H]3O[C@@H](N4C=NC5=C4N=CN=C5N)[C@H](OP(=O)([O-])[O-])[C@@H]3O)[C@@H](O)[C@H]2O)C=CC1
EC numbers: 1.14.15.5 (corticosterone 18-monooxygenase)

The same reaction in each source database:
- BiGG HMR_2010 (Corticosterone 18-Monooxygenase): H2O H2O + Nicotinamide adenine dinucleotide phosphate + 18-Hydroxycorticosterone = H+ + Nicotinamide adenine dinucleotide phosphate - reduced + O2 O2 + Corticosterone
- ModelSEED rxn26989 (corticosterone 18-hydroxylase; RXN66-360.c): NADPH + O2 + H+ + Corticosterone = H2O + NADP + 18-Hydroxycorticosterone
- VMH HMR_2010: O2 + h + Nicotinamide adenine dinucleotide phosphate - reduced + corticosterone => Water + Nicotinamide adenine dinucleotide phosphate + 18-Hydroxycorticosterone
